# m-Xylene
KEGG compound C07208
Also called: 1,3-Dimethylbenzene; 1,3-Xylene

## Properties
- Formula: C8H10
- Exact mass: 106.0783
- Mol weight: 106.16

## Reactions
- m-Xylene + Oxygen + 2 Reduced ferredoxin + 2 H+ <=> 3-Methylbenzyl alcohol + 2 Oxidized ferredoxin + H2O (R05443, EC 1.14.15.26)

## Pathways
- Xylene degradation (map00622)
- Metabolic pathways (map01100)
- Microbial metabolism in diverse environments (map01120)
- Degradation of aromatic compounds (map01220)

## Modules
- Xylene degradation, xylene => methylbenzoate (M00537)

## Cross-references
- CAS: 108-38-3
- PubChem: 9417
- KNApSAcK: C00035778
- PDB-CCD: 8VH[PDBj]
- NIKKAJI: J2.421J
